STIL (Homo sapiens): relations recorded in PhosphoSitePlus

STIL has its phosphorylation controlled by PLK1 [PMID 26101219, 27112295, 31115335]; PLK4 [PMID 26101219, 27112295, 31115335].